Prostaglandin E2 (PGE2) in tissue regeneration: Its role and therapeutic strategies
Prostaglandin E2 (PGE2) in tissue regeneration: Its role and therapeutic strategies. Wenlong Wang, et al. EXCLI J. 2025;24(NA). PMC12828161, F3

The mechanism of action of PGE₂ in tissue regeneration. PGE₂ orchestrates tissue regeneration by modulating inflammation and immunity via spatiotemporally restricted EP2/EP4-cAMP signaling. It suppresses NF-κB, promotes M2 macrophage polarization, attenuates neutrophil infiltration, and expands Tregs. Concurrently, PGE₂ directly activates stem cells, enhancing expansion, homing, and differentiation, and synergizes with growth factors such as Wnt, VEGF, and BMP to establish a regenerative niche. Its concentration-dependent effects resolve inflammation and promote repair across tissues, with dysregulation contributing to pathology. (Arrows of the same color indicate the same pathway or axis.)

Candidate Homo sapiens genes, from OCR of the figure and alias matching: SMAD2, CTNNB1, MSC
